Caption: Comparison of O2-based (a) and H2O2-based (b) reaction pathways. To enter both pathways, a reduction is necessary to reduce Cu(II) to Cu(I). In pathway a, transfer of a second electron and of 2 protons is necessary to complete the catalytic cycle. In pathway b, H2O2 alone is sufficient to complete a reaction cycle. Detailed potential catalytic pathways involving O2 (, ) or H2O2 () as a cosubstrate have been described elsewhere. Both pathways are thought to generate a hydroxylated end product (either at C-1 or C-4). The right-hand side of the figure shows a C-1-hydroxylated product undergoing a spontaneous elimination reaction that leads to cleavage of the glycosidic bond and formation of a lactone, which is hydrolyzed to become an aldonic acid.
Paper: Oxidoreductases and Reactive Oxygen Species in Conversion of Lignocellulosic Biomass. Bastien Bissaro, et al. Microbiol Mol Biol Rev. 2018 Dec;82(4):e00029-18. PMC6298611, FIG 2
Pathway figure: Comparison of O2-based (a) and H2O2-based (b) reaction pathways
